Glycine biosynthesis in Alcanivorax borkumensis (strain ATCC 700651 / DSM 11573 / NCIMB 13689 / SK2)

Class: Amino-acid biosynthesis

Sub-pathway: glycine from L-serine
Step 1 of 1: Serine hydroxymethyltransferase, gene glyA (ABO_2176), UniProt Q0VMH4, EC 2.1.2.1
  (6R)-5,10-methylene-5,6,7,8-tetrahydrofolate + glycine + H2O = (6S)-5,6,7,8-tetrahydrofolate + L-serine [RHEA:15481]
  Cofactors: pyridoxal 5'-phosphate
  Location: Cytoplasm
  Function: Catalyzes the reversible interconversion of serine and glycine with tetrahydrofolate (THF) serving as the one-carbon carrier. This reaction serves as the major source of one-carbon groups required for the biosynthesis of purines, thymidylate, methionine, and other important biomolecules. Also exhibits THF-independent aldolase activity toward beta-hydroxyamino acids, producing glycine and aldehydes, via a retro-aldol mechanism.
  Evidence for the pathway: by sequence model
